Curated chemical-gene interactions, Comparative Toxicogenomics Database
Organism: Bos taurus

The compound results in decreased activity of protein:
- DBH (PMID 11787979)

Compound: Aluminum (MeSH D000535)
